iCstr1197FB23 (BioModels MODEL2304270003): Carbon fixation in photosynthetic organisms
Organism: Corynebacterium striatum
9 reactions and 12 genes.

1. L-alanine transaminase, EC 2.6.1.2
   2-Oxoglutarate + L-Alanine <=> L-Glutamate + Pyruvate  (default)
   Genes: I6J27_11120 or I6J27_04475

2. Aspartate transaminase, EC 2.6.1.1
   2-Oxoglutarate + L-Aspartate <=> L-Glutamate + Oxaloacetate  (default)
   Genes: I6J27_12850 or I6J27_04475

3. Malate dehydrogenase, EC 1.1.1.299, 1.1.1.37
   L-Malate + Nicotinamide adenine dinucleotide <=> H+ + Nicotinamide adenine dinucleotide - reduced + Oxaloacetate  (default)
   Genes: I6J27_06200 or I6J27_06525

4. Fructose-bisphosphate aldolase, EC 4.1.2.13
   D-Fructose 1,6-bisphosphate <=> Dihydroxyacetone phosphate + Glyceraldehyde 3-phosphate  (default)
   Genes: I6J27_04665

5. Triose-phosphate isomerase, EC 5.3.1.1
   Dihydroxyacetone phosphate <=> Glyceraldehyde 3-phosphate  (default)
   Genes: I6J27_09850

6. Glyceraldehyde-3-phosphate dehydrogenase, EC 1.2.1.12, 1.2.1.59
   Glyceraldehyde 3-phosphate + Nicotinamide adenine dinucleotide + Phosphate <=> 3-Phospho-D-glyceroyl phosphate + H+ + Nicotinamide adenine dinucleotide - reduced  (default)
   Genes: I6J27_09860 or I6J27_11630

7. Phosphoglycerate kinase, EC 2.7.2.3
   3-Phospho-D-glycerate + ATP <=> 3-Phospho-D-glyceroyl phosphate + ADP  (default)
   Genes: I6J27_09855

8. Phosphoenolpyruvate carboxylase, EC 4.1.1.31
   CO2 + H2O + Phosphoenolpyruvate => H+ + Oxaloacetate + Phosphate  (default)
   Genes: I6J27_13510

9. Ribulose 5-phosphate 3-epimerase, EC 5.1.3.1
   D-Ribulose 5-phosphate <=> D-Xylulose 5-phosphate  (default)
   Genes: I6J27_09910